One subsystem of iAF1260b, a genome-scale metabolic model of Escherichia coli str. K-12 substr. MG1655: 52 reactions and 94 genes.
The model file names no subsystems; reactions are grouped by the subsystem or pathway that their identifiers have in BiGG, VMH, KEGG or MetaCyc, so a group may be only a fragment of its pathway.

reaction | equation | compartment | EC | gene rule | PMID
ATP synthase (four protons for one ATP) (periplasm) | ADP [cytosol] + 4 H+ [periplasm] + Phosphate [cytosol] <-> ATP [cytosol] + H2O [cytosol] + 3 H+ [cytosol] | several | 3.6.3.14 | ((atpF [b3736] and atpB [b3738] and atpE [b3737]) and (atpA [b3734] and atpC [b3731] and atpD [b3732] and atpG [b3733] and atpH [b3735])) or (atpI [b3739] and (atpF [b3736] and atpB [b3738] and atpE [b3737]) and (atpA [b3734] and atpC [b3731] and atpD [b3732] and atpG [b3733] and atpH [b3735])) | -
Gamma-butyrobetainyl-CoA: carnitine CoA transferase | Gamma-butyrobetainyl-CoA + L-Carnitine <-> L-Carnitinyl-CoA + Gamma-butyrobetaine | cytosol | 2.8.3.21 | caiB [b0038] | -
Carnitine-CoA racemase | L-Carnitinyl-CoA <-> D-carnitinyl-CoA | cytosol | 5.1.1 | caiD [b0036] | -
Crotonobetainyl-CoA: carnitine CoA transferase | L-Carnitine + Crotonobetainyl-CoA <-> L-Carnitinyl-CoA + Crotonobetaine | cytosol | 2.8.3.21 | caiB [b0038] | -
Carnityl-CoA dehydratse | L-Carnitinyl-CoA <-> Crotonobetainyl-CoA + H2O | cytosol | 4.2.1.149 | caiD [b0036] | -
Crotonobetaine-CoA Ligase | ATP + CoA + Crotonobetaine -> ADP + Crotonobetainyl-CoA + Phosphate | cytosol | - | caiC [b0037] | -
Carnitine-CoA Ligase | ATP + CoA + L-Carnitine -> ADP + L-Carnitinyl-CoA + Phosphate | cytosol | - | caiC [b0037] | -
D-Carnitine-CoA Ligase | ATP + CoA + D-Carnitine -> ADP + D-carnitinyl-CoA + Phosphate | cytosol | - | caiC [b0037] | -
Cytochrome oxidase bd (ubiquinol-8: 2 protons) (periplasm) | 2 H+ [cytosol] + 0.5 O2 [cytosol] + Ubiquinol-8 [cytosol] -> H2O [cytosol] + 2 H+ [periplasm] + Ubiquinone-8 [cytosol] | several | - | (appC [b0978] and appB [b0979]) or (cydB [b0734] and cydA [b0733]) | -
Cytochrome oxidase bo3 (ubiquinol-8: 4 protons) (periplasm) | 4 H+ [cytosol] + 0.5 O2 [cytosol] + Ubiquinol-8 [cytosol] -> H2O [cytosol] + 4 H+ [periplasm] + Ubiquinone-8 [cytosol] | several | - | cyoA [b0432] and cyoB [b0431] and cyoC [b0430] and cyoD [b0429] | -
Formate dehydrogenase (quinone-8) (periplasm) | Formate [periplasm] + 2 H+ [cytosol] + Ubiquinone-8 [cytosol] -> CO2 [cytosol] + H+ [periplasm] + Ubiquinol-8 [cytosol] | several | 1.2.2.1 | (fdnI [b1476] and fdnH [b1475] and fdnG [b1474]) or (fdoH [b3893] and fdoI [b3892] and fdoG [b3894]) | -
Glycerol-3-phosphate dehydrogenase (ubiquinone-8) | Glycerol 3-phosphate + Ubiquinone-8 -> Dihydroxyacetone phosphate + Ubiquinol-8 | cytosol | - | glpD [b3426] or (glpC [b2243] and glpB [b2242] and glpA [b2241]) | -
Glucose dehydrogenase (ubiquinone-8 as acceptor) (periplasm) | D-Glucose [periplasm] + H2O [periplasm] + Ubiquinone-8 [cytosol] -> D-Gluconate [periplasm] + H+ [periplasm] + Ubiquinol-8 [cytosol] | several | - | gcd [b0124] or yliI [b0837] | -
Hydrogenase (ubiquinone-8: 2 protons) (periplasm) | Hydrogen [cytosol] + 2 H+ [cytosol] + Ubiquinone-8 [cytosol] -> 2 H+ [periplasm] + Ubiquinol-8 [cytosol] | several | - | (hybC [b2994] and hybO [b2997]) or (hycC [b2723] and hycF [b2720] and hycG [b2719] and hycE [b2721] and hycD [b2722] and hycB [b2724]) or (hyaA [b0972] and hyaB [b0973] and hyaC [b0974]) | -
D-lactate dehydrogenase | D-Lactate + Ubiquinone-8 -> Pyruvate + Ubiquinol-8 | cytosol | - | dld [b2133] | -
Pyruvate oxidase | H2O + Pyruvate + Ubiquinone-8 -> Acetate + CO2 + Ubiquinol-8 | cytosol | - | poxB [b0871] | -
NADH dehydrogenase (ubiquinone-8 & 3 protons) (periplasm) | 4 H+ [cytosol] + NADH [cytosol] + Ubiquinone-8 [cytosol] -> 3 H+ [periplasm] + NAD+ [cytosol] + Ubiquinol-8 [cytosol] | several | 1.6.5.3 | nuoF [b2284] and nuoC [b2286] and nuoM [b2277] and nuoE [b2285] and nuoN [b2276] and nuoJ [b2280] and nuoB [b2287] and nuoI [b2281] and nuoA [b2288] and nuoK [b2279] and nuoH [b2282] and nuoL [b2278] and nuoG [b2283] | -
NADH dehydrogenase (ubiquinone-8 ) | H+ + NADH + Ubiquinone-8 -> NAD+ + Ubiquinol-8 | cytosol | - | ndh [b1109] | -
NADPH Quinone Reductase (Ubiquinone-8) | H+ + NADPH + Ubiquinone-8 -> NADP+ + Ubiquinol-8 | cytosol | - | mdaB [b3028] | -
NAD transhydrogenase | NAD+ + NADPH -> NADH + NADP+ | cytosol | 1.6.1.3, 1.6.1.2, 1.6.1.1 | sthA [b3962] or (pntB [b1602] and pntA [b1603]) | -
Nitrate reductase (Ubiquinol-8) (periplasm) | 2 H+ [cytosol] + Nitrate [cytosol] + Ubiquinol-8 [cytosol] -> H2O [cytosol] + 2 H+ [periplasm] + Nitrite [cytosol] + Ubiquinone-8 [cytosol] | several | - | (narG [b1224] and narJ [b1226] and narH [b1225] and narI [b1227]) or (narZ [b1468] and narW [b1466] and narV [b1465] and narY [b1467]) | -
Nitrite Reductase (NADH) | 5 H+ + 3 NADH + Nitrite -> 2 H2O + 3 NAD+ + Ammonium | cytosol | 1.7.1.4, 1.7.1.15 | nirD [b3366] and nirB [b3365] | -
L-Lactate dehydrogenase (ubiquinone) | L-Lactate + Ubiquinone-8 -> Pyruvate + Ubiquinol-8 | cytosol | 1.1.2.3 | lldD [b3605] | -
Polyphosphate kinase | ATP + Diphosphate <-> ADP + Inorganic triphosphate | cytosol | - | ppk [b2501] | -
Polyphosphate kinase | ATP + Phosphate <-> ADP + Diphosphate | cytosol | - | ppk [b2501] | -
Quinol monooxygenase (Ubiquinol-8) | 2 O2 + Ubiquinol-8 -> 2 H+ + 2 Superoxide anion + Ubiquinone-8 | cytosol | - | ygiN [b3029] | -
Succinate dehydrogenase (irreversible) | Ubiquinone-8 + Succinate -> Fumarate + Ubiquinol-8 | cytosol | - | sdhC [b0721] and sdhD [b0722] and sdhB [b0724] and sdhA [b0723] | -
NAD(P) transhydrogenase (periplasm) | 2 H+ [periplasm] + NADH [cytosol] + NADP+ [cytosol] -> 2 H+ [cytosol] + NAD+ [cytosol] + NADPH [cytosol] | several | 1.6.1.1 | pntB [b1602] and pntA [b1603] | -
Thioredoxin reductase (NADPH) | H+ + NADPH + Oxidized thioredoxin -> NADP+ + Reduced thioredoxin | cytosol | 1.8.1.9, 1.6.4.5 | (trxA [b3781] and trxB [b0888]) or (trxC [b2582] and trxB [b0888]) | -
Cytochrome oxidase bd (menaquinol-8: 2 protons) (periplasm) | 2 H+ [cytosol] + Menaquinol 8 [cytosol] + 0.5 O2 [cytosol] -> H2O [cytosol] + 2 H+ [periplasm] + Menaquinone 8 [cytosol] | several | - | appB [b0979] and appC [b0978] | -
Formate Dehydrogenase (menaquinone-8) (periplasm) | Formate [periplasm] + 2 H+ [cytosol] + Menaquinone 8 [cytosol] -> CO2 [cytosol] + H+ [periplasm] + Menaquinol 8 [cytosol] | several | 1.2.2.1 | (fdnH [b1475] and fdnI [b1476] and fdnG [b1474]) or (fdoI [b3892] and fdoH [b3893] and fdoG [b3894]) | -
Dimethyl sulfoxide reductase (Menaquinol 8) | Dimethyl sulfoxide + Menaquinol 8 -> Dimethyl sulfide + H2O + Menaquinone 8 | cytosol | - | (ynfE [b1587] and ynfF [b1588] and ynfG [b1589] and ynfH [b1590]) or (dmsA [b0894] and dmsB [b0895] and dmsC [b0896]) | -
Glycerol-3-phosphate dehydrogenase (menaquinone-8) | Glycerol 3-phosphate + Menaquinone 8 -> Dihydroxyacetone phosphate + Menaquinol 8 | cytosol | - | glpC [b2243] and glpA [b2241] and glpB [b2242] | -
Dimethyl sulfoxide reductase (Menaquinol 8) (periplasm) | Dimethyl sulfoxide [periplasm] + Menaquinol 8 [cytosol] -> Dimethyl sulfide [periplasm] + H2O [periplasm] + Menaquinone 8 [cytosol] | several | - | torY [b1873] and torZ [b1872] | -
Hydrogenase (menaquinone8: 2 protons) (periplasm) | Hydrogen [cytosol] + 2 H+ [cytosol] + Menaquinone 8 [cytosol] -> 2 H+ [periplasm] + Menaquinol 8 [cytosol] | several | - | (hybC [b2994] and hybO [b2997]) or (hyaB [b0973] and hyaC [b0974] and hyaA [b0972]) | -
Nitrate reductase (Menaquinol-8) (periplasm) | 2 H+ [cytosol] + Menaquinol 8 [cytosol] + Nitrate [cytosol] -> H2O [cytosol] + 2 H+ [periplasm] + Menaquinone 8 [cytosol] + Nitrite [cytosol] | several | - | (narH [b1225] and narI [b1227] and narG [b1224] and narJ [b1226]) or (narY [b1467] and narV [b1465] and narW [b1466] and narZ [b1468]) | -
NADH dehydrogenase (menaquinone-8 & 0 protons) | H+ + Menaquinone 8 + NADH -> Menaquinol 8 + NAD+ | cytosol | - | ndh [b1109] | -
Quinol monooxygenase (menaquinol 8) | Menaquinol 8 + 2 O2 -> 2 H+ + Menaquinone 8 + 2 Superoxide anion | cytosol | - | ygiN [b3029] | -
NADH dehydrogenase (menaquinone-8 & 3 protons) (periplasm) | 4 H+ [cytosol] + Menaquinone 8 [cytosol] + NADH [cytosol] -> 3 H+ [periplasm] + Menaquinol 8 [cytosol] + NAD+ [cytosol] | several | 1.6.5.3 | nuoG [b2283] and nuoL [b2278] and nuoH [b2282] and nuoK [b2279] and nuoA [b2288] and nuoB [b2287] and nuoI [b2281] and nuoN [b2276] and nuoJ [b2280] and nuoC [b2286] and nuoE [b2285] and nuoM [b2277] and nuoF [b2284] | -
Trimethylamine N-oxide reductase (menaquinol 8) | H+ + Menaquinol 8 + Trimethylamine N-oxide -> H2O + Menaquinone 8 + Trimethylamine | cytosol | - | (ynfH [b1590] and ynfF [b1588] and ynfG [b1589] and ynfE [b1587]) or (dmsA [b0894] and dmsB [b0895] and dmsC [b0896]) | -
NADPH Quinone Reductase (Menaquinone-8) | H+ + Menaquinone 8 + NADPH -> Menaquinol 8 + NADP+ | cytosol | - | mdaB [b3028] | -
Trimethylamine N-oxide reductase (menaquinol 8) (periplasm) | H+ [periplasm] + Menaquinol 8 [cytosol] + Trimethylamine N-oxide [periplasm] -> H2O [periplasm] + Menaquinone 8 [cytosol] + Trimethylamine [periplasm] | several | - | (torZ [b1872] and torY [b1873]) or (torA [b0997] and torC [b0996]) | -
L-Lactate dehydrogenase (menaquinone) | L-Lactate + Menaquinone 8 -> Menaquinol 8 + Pyruvate | cytosol | 1.1.2.3 | lldD [b3605] | -
Dimethyl sulfoxide reductase (Demethylmenaquinol 8) | 2-Demethylmenaquinol 8 + Dimethyl sulfoxide -> 2-Demethylmenaquinone 8 + Dimethyl sulfide + H2O | cytosol | - | dmsB [b0895] and dmsA [b0894] and dmsC [b0896] | -
Glycerol-3-phosphate dehydrogenase (demethylmenaquinone-8) | 2-Demethylmenaquinone 8 + Glycerol 3-phosphate -> 2-Demethylmenaquinol 8 + Dihydroxyacetone phosphate | cytosol | 1.1.99.5 | glpC [b2243] and glpA [b2241] and glpB [b2242] | -
Dimethyl sulfoxide reductase (Demethylmenaquinol 8) (periplasm) | 2-Demethylmenaquinol 8 [cytosol] + Dimethyl sulfoxide [periplasm] -> 2-Demethylmenaquinone 8 [cytosol] + Dimethyl sulfide [periplasm] + H2O [periplasm] | several | - | torZ [b1872] and torY [b1873] | -
Hydrogenase (Demethylmenaquinone-8: 2 protons) (periplasm) | 2-Demethylmenaquinone 8 [cytosol] + Hydrogen [cytosol] + 2 H+ [cytosol] -> 2-Demethylmenaquinol 8 [cytosol] + 2 H+ [periplasm] | several | 1.18.99.1 | (hybC [b2994] and hybO [b2997]) or (hyaA [b0972] and hyaC [b0974] and hyaB [b0973]) | -
Trimethylamine N-oxide reductase (demethylmenaquinol 8) | 2-Demethylmenaquinol 8 + H+ + Trimethylamine N-oxide -> 2-Demethylmenaquinone 8 + H2O + Trimethylamine | cytosol | - | dmsB [b0895] and dmsA [b0894] and dmsC [b0896] | -
NADH dehydrogenase (demethylmenaquinone-8 & 3 protons) (periplasm) | 2-Demethylmenaquinone 8 [cytosol] + 4 H+ [cytosol] + NADH [cytosol] -> 2-Demethylmenaquinol 8 [cytosol] + 3 H+ [periplasm] + NAD+ [cytosol] | several | 1.6.5.3 | nuoA [b2288] and nuoK [b2279] and nuoG [b2283] and nuoL [b2278] and nuoH [b2282] and nuoC [b2286] and nuoE [b2285] and nuoM [b2277] and nuoF [b2284] and nuoB [b2287] and nuoI [b2281] and nuoJ [b2280] and nuoN [b2276] | -
Trimethylamine N-oxide reductase (demethylmenaquinol 8) (periplasm) | 2-Demethylmenaquinol 8 [cytosol] + H+ [periplasm] + Trimethylamine N-oxide [periplasm] -> 2-Demethylmenaquinone 8 [cytosol] + H2O [periplasm] + Trimethylamine [periplasm] | several | - | (torA [b0997] and torC [b0996]) or (torY [b1873] and torZ [b1872]) | -
NADH dehydrogenase (demethylmenaquinone-8 & 0 protons) | 2-Demethylmenaquinone 8 + H+ + NADH -> 2-Demethylmenaquinol 8 + NAD+ | cytosol | - | ndh [b1109] | -
NADPH Quinone Reductase (2-Demethylmenaquinone-8) | 2-Demethylmenaquinone 8 + H+ + NADPH -> 2-Demethylmenaquinol 8 + NADP+ | cytosol | - | mdaB [b3028] | -

Genes: atpF, atpB, atpE, atpA, atpC, atpD, atpG, atpH, atpI, caiB, caiC, caiD, appB, appC, cydB, cydA, cyoA, cyoB, cyoC, cyoD, dmsB, dmsA, dmsC, torZ, torY, ynfE, ynfF, ynfG, ynfH, fdnI, fdnH, fdnG, fdoH, fdoI, fdoG, glpD, glpC, glpB, glpA, gcd, yliI, hybC, hybO, hycC, hycF, hycG, hycE, hycD, hycB, hyaA, hyaB, hyaC, dld, ndh, nuoF, nuoC, nuoM, nuoE, nuoN, nuoJ, nuoB, nuoI, nuoA, nuoK, nuoH, nuoL, nuoG, mdaB, sthA, pntB, pntA, narG, narJ, narH, narI, narZ, narW, narV, narY, nirD, nirB, lldD, poxB, ppk, ygiN, sdhC, sdhD, sdhB, sdhA, torA, torC, trxA, trxB, trxC

Subsystem: Oxidative Phosphorylation